MNXR186775: retroviral ribonuclease H

Reaction: DNA-Holder + RNA-Holder = RNA-DNA-hybrids + H2O
Not balanced or not checked.
Compounds:
- DNA-Holder (MNXM511577; seedM:cpd26894)
- RNA-Holder (MNXM681160; seedM:cpd28041), C10H14O16P3*4, charge -3, SMILES [*]OP(=O)([O-])OC[C@H]1O[C@@H]([*])[C@H](O)[C@@H]1OP(=O)([O-])OC[C@H]1O[C@@H]([*])[C@H](O)[C@@H]1OP(=O)([O-])O[*]
- RNA-DNA-hybrids (MNXM741355; seedM:cpd28039), C30H42O41P8*10, charge -8, SMILES [*]OP(=O)([O-])OC[C@H]1O[C@@H]([*])C[C@@H]1OP(=O)([O-])OC[C@H]1O[C@@H]([*])C[C@@H]1OP(=O)([O-])OC[C@H]1O[C@@H]([*])C[C@@H]1OP(=O)([O-])O[*].[*]OP(=O)([O-])OC[C@H]1O[C@@H]([*])[C@H](O)[C@@H]1OP(=O)([O-])OC[C@H]1O[C@@H]([*])[C@H](O)[C@@H]1OP(=O)([O-])OC[C@H]1O[C@@H]([*])[C@H](O)[C@@H]1OP(=O)([O-])O[*]
- H2O (WATER; mnx:WATER), H2O, charge 0, SMILES [H]O[H]
EC numbers: 3.1.26.13 (retroviral ribonuclease H)

The same reaction in each source database:
- ModelSEED rxn46265: H2O + RNA-DNA-hybrids = DNA-Holder + RNA-Holder
